Organism: Trichormus variabilis (strain ATCC 29413 / PCC 7937) (Anabaena variabilis)

Sub-pathway: malonyl-CoA from acetyl-CoA
Step 1 of 1: Acetyl-coenzyme A carboxylase carboxyl transferase subunit alpha, gene accA (Ava_2535), UniProt Q3MA36, EC 2.1.3.15
  N(6)-carboxybiotinyl-L-lysyl-[protein] + acetyl-CoA = N(6)-biotinyl-L-lysyl-[protein] + malonyl-CoA [RHEA:54728]
  Location: Cytoplasm
  Function: Component of the acetyl coenzyme A carboxylase (ACC) complex. First, biotin carboxylase catalyzes the carboxylation of biotin on its carrier protein (BCCP) and then the CO(2) group is transferred by the carboxyltransferase to acetyl-CoA to form malonyl-CoA.
  Evidence for the pathway: by sequence model
Step 1 of 1: Acetyl-coenzyme A carboxylase carboxyl transferase subunit beta, gene accD (Ava_0185), UniProt Q3MGS5, EC 2.1.3.15
  N(6)-carboxybiotinyl-L-lysyl-[protein] + acetyl-CoA = N(6)-biotinyl-L-lysyl-[protein] + malonyl-CoA [RHEA:54728]
  Cofactors: Zn(2+)
  Location: Cytoplasm
  Evidence for the pathway: by sequence model

Pathway: malonyl-CoA biosynthesis (lipid metabolism) in Trichormus variabilis (strain ATCC 29413 / PCC 7937) (Anabaena variabilis).
